Increase, Oxidative Stress leads to Altered, Nitric Oxide Levels
Key event relationship 2774, AOP-Wiki
Upstream event: Increase, Oxidative Stress
Downstream event: Altered, Nitric Oxide Levels

Taxa (evidence): human (low), rat (high)
Life stages: Adult (moderate), Juvenile (low)
Sex: Male (moderate), Female (low), Unspecific (low)

Part of:
- Deposition of energy leads to abnormal vascular remodeling (AOP 470)

Description:
The increased production of reactive oxygen species (ROS) and reactive nitrogen species (RNS) during oxidative stress can lead to altered nitric oxide (NO) levels, specifically a reduction in its bioavailability.
Although RNS can also interfere with NO levels, most studies focus on ROS and not RNS (Nagane et al., 2021). Oxidative stress influences the production and activity of endothelial nitric oxide synthase (eNOS), thereby altering and reducing NO levels and its bioavailability. eNOS, otherwise known as NOS3, is an enzyme that catalyzes NO production from the amino acid L-arginine in vascular endothelial cells. NO mediates vascular tone and blood flow via the activation of soluble guanylate cyclase (sGC) within the vascular smooth muscle (Chen, Pittman and & Popel, 2008). A form of ROS known as superoxide anion (O2-) causes increased NO degradation (Incalza et al., 2018), converting NO into the RNS peroxynitrite. In addition, ROS can uncouple eNOS by oxidation of the enzyme’s cofactor, BH4 (Matsubara et al., 2015; Forstermann, 2010). Uncoupled eNOS produces ROS instead of NO, which can further convert existing NO into peroxynitrite (Forstermann, 2010).

Evidence collection:
The strategy for collating the evidence to support the relationship is described in Kozbenko et al 2022. Briefly, a scoping review methodology was used to prioritize studies based on a population, exposure, outcome, endpoint statement.

Weight of evidence:
Overall weight of evidence: Moderate

Biological plausibility:
The biological rationale for the relationship between increased oxidative stress and altered NO levels is well-supported by the literature, validated by many studies presented in this area of research. The biological mechanism of this relationship is well-known and widely accepted. The reaction between NO and free radicals leads to the creation of peroxynitrite, which results in reduced NO bioavailability (Incalza et al., 2018; Mitchell et al., 2019; Nagane et al., 2021; Soloviev & Kizub, 2019; Wang, Boerma & Zhou, 2016). In addition, in vascular tissues, increased levels of O2- or peroxynitrite can oxidize BH4 and lead to uncoupled eNOS (Forstermann, 2010; Matsubara et al., 2015; Soloviev & Kizub, 2019). When uncoupled, eNOS transfers electrons to O2- rather than L-arginine, causing O2- production instead of NO production, further reducing NO bioavailability. Although much of the biological plausibility indicates that NO decreases with oxidative stress, ROS have been associated with increased NO as well (Nagane et al., 2021; Soloviev & Kizub, 2019). This is likely due to the complexity of NO regulation in signaling pathways, upregulation of inducible nitric oxide synthase (iNOS), as well as variations in stressors, doses, dose rates, models, duration of study and diseases present in studies (Nagane et al., 2021).

Empirical evidence:
The empirical data for this KER somewhat supports the relationship of increased oxidative stress eventuating in altered NO levels. The evidence was gathered from both in vivo and in vitro models. Gamma rays (Abdel-Magied & Shedid, 2020; Hasan, Radwan & Galal, 2019; Soucy et al., 2010), X-rays (Cervelli et al., 2017; Yan et al., 2020), altered gravity (Zhang et al., 2009) and heavy ions (Soucy et al., 2011) were used as stressors with dose levels ranging from 0.25 to 10 Gy. Direct and indirect measures of NO, including iNOS, eNOS and nitrite levels, were used as endpoints to investigate the effect of increased oxidative stress on NO levels. Evidence from radiation sources that induce oxidative stress in human umbilical vein endothelial cells (HUVECs) or rat aorta have demonstrated a change in NO levels (Abdel-Magied & Shedid, 2020; Cervelli et al., 2017; Hasan, Radwan & Galal, 2019; Soucy et al., 2010; Soucy et al., 2011; Yan et al., 2020; Zhang et al., 2009).
Dose Concordance
Moderate evidence is available within current literature that demonstrates dose-concordance between increased oxidative stress and altered NO levels. Elevations in the production of ROS have been reported with exposure to altered gravity and different doses (0.25 Gy, 1 Gy, 4 Gy, 5 Gy, and 10 Gy) of radiation in HUVECs and rat aorta/tissue models, and provide supporting evidence that an increase in oxidative stress can lead to subsequent alterations in NO levels (Abdel-Magied & Shedeed, 2020; Cervelli et al., 2017; Hasan, Radwan & Galal, 2019; Sakata et al., 2015; Soucy et al., 2010; Soucy et al., 2011; Yan et al., 2020; Zhang et al., 2009). For example, a study involving HUVEC X-ray irradiation at 0.25 Gy found increases in both ROS and nitrite/nitrate levels (Cervelli et al., 2017). As well, a study involving 1 Gy of iron ions demonstrated elevations in ROS production with accompanying reductions in NO levels using the DAF-FM DA fluorescent probe (Soucy et al., 2011).
At high doses (>2 Gy), dose concordance between increased oxidative stress and altered nitric oxide can be observed. For example, 5 Gy gamma irradiation leads to increased ROS production with decreased NO levels measured using the DAF-FM DA fluorescent probe (Soucy et al., 2010) Gamma irradiation of rats with 6 Gy led to changes in oxidative stress indices that showed an increase in ROS, while iNOS levels were also increased (Hasan, Radwan & Galal, 2019). Rat cardiac tissue exposed to 8 Gy gamma irradiation also showed an increase in ROS through oxidative stress indices and an increase in nitrite/nitrate content (Abdel-Magied & Shedid, 2020). A study investigating HUVECs and rat aorta/tissue responses to 10 Gy and 4 Gy X-ray radiation, respectively, showed reduced eNOS dimerization and nitrite levels with elevations in ROS production in both models (Yan et al., 2020). Also in HUVECs, 10 Gy X-rays resulted in increased ROS, increased p-eNOS (Ser1177), decreased p-eNOS (Thr495), increased citrulline and increased NOx (nitrite and nitrate, NO proxies) (Sakata et al., 2015). NOx was also significantly increased after 20 Gy (Sakata et al., 2015).
Simulated microgravity showed increased eNOS and iNOS in rats, while superoxide levels, although not quantitatively shown, increased following altered gravity (Zhang et al., 2009). Although, the authors state that the increase in NOS would likely cause decreased NO production because of NOS uncoupling and peroxynitrite production (Zhang et al., 2009).
Time Concordance
Very few studies demonstrate time concordance of this relationship. In HUVECs irradiated with 0.25 Gy of X-rays, ROS levels increased after 45 minutes, while nitrite and nitrate levels increased after 24 hours. In rats exposed to 6 Gy of gamma rays, both oxidative stress indices and iNOS increased 4 weeks post-irradiation (Hasan, Radwan & Galal, 2019).
Incidence concordance
There is moderate evidence of incidence concordance for this relationship. Yan et al. (2020) showed both in vivo in a rat model irradiated with 4 Gy of X-rays and in vitro in HUVECs irradiated with 10 Gy of X-rays that superoxide levels increased more than NO and eNOS were decreased following irradiation. Rats irradiated with 1 Gy of 56Fe ions showed a 1.8-fold increase in ROS and just a 0.8-fold decrease in NO levels (Soucy et al., 2011). Similarly, gamma irradiation of rats at 5 Gy resulted in a 1.7-fold increase in ROS and a 0.7-fold decrease in NO levels (Soucy et al., 2010). In HUVECs irradiated with 10 Gy of X-rays, ROS increased 15.5-fold while NOx levels increased just 10-fold (Sakata et al., 2015).
Essentiality
Studies scrutinizing the usefulness of antioxidants in inhibiting oxidative stress show a moderately supported relationship between elevated oxidative stress and altered NO levels. Antioxidants have been implicated in the activation of the NOS family of enzymes by preventing BH4 oxidation, thereby increasing NO bioavailability (Kojsova et al., 2006). One study observed that treatment with bradykinin potentiating factor (BPF), which can affect eNOS regulation through the renin aldosterone angiotensin system, contributed to elevations in the antioxidant glutathione (GSH) and a marker of antioxidant potential, ferric reducing antioxidant power (FRAP) (Hasan, Radwan & Galal, 2019). BPF contributed to reductions in malondialdehyde (MDA), a biomarker for oxidative stress, while also increasing iNOS levels (Hasan, Radwan & Galal, 2019).
Another study demonstrated that a composition of antioxidants (resveratrol, extramel, seleno-L-methionine, Curcuma longa, reduced glutathione, and vitamin C (RiduROS) inhibited increases in ROS while restoring NO levels (Cervelli et al., 2017). Furthermore, rat mesenteric arteries and HUVECs treated with 2,4-diamino-6-hydroxypyrimidine (DAHP), an inhibitor of Gch1 that is important for BH4 synthesis, lowered both the dimer:monomer eNOS ratio and the nitrite (measure of NO) concentration, and increased superoxide following irradiation (Yan et al., 2020). The notable elevation in O2- demonstrates that inhibiting Gch1 and limiting BH4 activity can prevent eNOS activity and elevate ROS Levels (Yan et al., 2020).
In addition, two studies demonstrated that treatment with oxypurinol (OXP), a xanthine oxidase (XO) inhibitor where XO is responsible for generating cardiac ROS, led to reductions in ROS well under the control level whereas NO increased to control levels demonstrating that oxidative damage contributes to a decrease in NO bioavailability (Soucy et al., 2010; Soucy et al., 2011).
Zinc oxide nanoparticles (ZnO-NPs) can act as antioxidants; Abdel-Magied & Shedid (2020) found that low concentrations (10 mg/kg ZnO-NPs) decreased oxidation and NO levels in rats after gamma irradiation. Angiotensin II type 1 (AT1) receptors are able to regulate NOS levels. Treatment with losartan, an AT1 receptor antagonist, led to a decrease in O2- , iNOS and eNOS levels, demonstrating that the increase in NOS and ROS can be prevented by blocking AT1 receptors (Zhang et al., 2009). Biotin was found to increase GSH content, superoxide dismutase (SOD), catalase (CAT) activity and return NOx levels to near control values following irradiation in hippocampus (Abdel-Magied & Shedid, 2020).

Uncertainties and inconsistencies:
- The directionality of changes to NO is inconsistent between studies, as some studies show increased NO levels and other studies show decreased NO levels. Improved methods are needed to assess NO levels directly, which may facilitate an understanding of the relationship (Cervelli et al., 2017, Hasan, Radwan & Galal, 2019). This, along with variation in experimental conditions, can account for the inconsistencies in NO changes between studies.

Known modulating factors:
Modulating factor | Details | Effects on the KER | References
Drug | BPF (ACE inhibitor) | BPF treatment led to decreased iNOS, angiotensin II and aldosterone following irradiation. Oxidative stress indices returned closer to control levels. | Hasan, Radwan & Galal, 2019
Drug | OXP (XO inhibitor) | OXP can increase NO levels and decrease ROS after irradiation. | Soucy et al., 2010; Soucy et al., 2011
Drug | RiduROS (A combination of antioxidants resveratrol, extramel, seleno-L-methionine, Curcuma longa, reduced L-glutathione, vitamin C) | RiduROS led to decreased ROS and NO production after irradiation. | Cervelli et al., 2017
Drug | DAHP (Gch1 inhibitor which is involved in BH4 synthesis) | DAHP can decrease ROS production and increase NO production after irradiation. | Yan et al., 2020
Drug | Losartan (AT1 receptor antagonist) | Treatment with Losartan after microgravity decreased superoxide production and returned eNOS and iNOS to control levels. | Zhang et al., 2009
Drug | ZnO-NPs (Zinc oxide nanoparticles that act as antioxidants) | Treatment with ZnO-NPs returned serum and cardiac NO levels and ROS indicators closer to control levels after irradiation. | Abdel-Magied & Shedid, 2020
Drug | Biotin | Biotin (6mg) increased GSH content, SOD activity, and CAT activity closer to control levels following irradiation in hippocampus. NOx levels also returned to near control values. | Abdel-Magied & Shedid, 2020

Quantitative understanding:
The following are a few examples of quantitative understanding of the relationship. All data that is represented is statistically significant unless otherwise indicated.

Response-response relationship:
Dose/Incidence Concordance
Reference | Experiment Description | Result
Cervelli et al., 2017 | In vitro. HUVECs were irradiated with 0.25 Gy X-rays. Levels of ROS as well as nitrite and nitrate (NO markers) were determined using a fluorescent probe and Griess assay, respectively. | The irradiated samples had a 2.8-fold increase in ROS (not significant) and a 1.6-fold increase in nitrite/nitrate compared to controls.
Yan et al., 2020 | In vitro and in vivo. Rat arteries were irradiated with 4 Gy abdominal X-ray radiation. HUVEC were irradiated by 10 Gy X-rays. Oxidative stress was indicated by superoxide anions. Nitrite and eNOS levels were measured by NO assay kit and SDS-PAGE. | Following 4 Gy irradiation of rats, O2- levels increased by 2.1-fold. Nitrite (NO metabolite and marker) and eNOS ratio decreased by 0.6-fold. Following 10 Gy irradiation of HUVEC, O2- levels increased by 3.6-fold and nitrite along with eNOS decreased 0.5 and 0.6-fold respectively.
Soucy et al., 2011 | In vivo. Male rats irradiated with 1 Gy 56Fe ions. ROS and NO levels in rat aorta were measured using fluorescence rates of dihydroethidium and diaminofluorescein, respectively. | Iron ion irradiation at 1 Gy produced a 1.8-fold increase in ROS levels and 0.8-fold decrease in NO levels compared to controls.
Soucy et al., 2010 | In vivo. 4-month-old rats were irradiated with 5 Gy 137Cs gamma radiation. ROS and NO levels in rat aorta were measured using fluorescence rates of dihydroethidium and diaminofluorescein, respectively. | After 5 Gy, ROS increased 1.7-fold. NO production decreased 0.7-fold compared to controls.
Hasan, Radwan & Galal, 2019 | In vivo. Rats were irradiated by 6 Gy 137Cs gamma rays and serum was collected. Oxidative damage biomarker MDA ROS-clearing enzyme reduced GSH and FRAP were measured using various assays. | Irradiation with 6 Gy led to a 1.4-fold increase in MDA, a 0.5-fold decrease in GSH and a 0.4-fold decrease in FRAP. A 3.3-fold increase in iNOS levels was observed.
Zhang et al., 2009 | In vivo. Hindlimb unweighted (HU) rats had superoxide and NOS levels measured in carotid arteries. Western blot was used to measure eNOS and iNOS levels, while dihydroethidium fluorescence was used to measure superoxide. | In HU rats, eNOS levels increased 2-fold in carotid arteries. A 4.2- and 3.3-fold increase in iNOS in carotid and cerebral arteries, respectively, was found in HU rats. Superoxide levels were not quantitatively shown but increased greatly after altered gravity.
Abdel-Magied & Shedid, 2020 | In vivo. Male rats were irradiated with 8 Gy 137Cs gamma irradiation at 0.4092 Gy/min. Oxidative damage biomarker MDA and ROS-clearing enzymes SOD, CAT and glutathione peroxidase (GPx) activities and GSH were measured using respective assay kits. Total nitrite/nitrate content was measured with nitrite/nitrite assay kit. The oxidative damage biomarker and ROS-clearing enzymes were measured in heart tissue and nitrite/nitrate was measured in heart tissue and blood serum. | Irradiated cardiac tissue showed a 1.8-fold increase in MDA levels, 0.4-fold decrease in GSH levels, 0.4-fold decrease in CAT activity, 0.5-fold decrease in SOD activity and a 0.5-fold decrease in GPx activity compared to control. XO levels increased 2-fold. Irradiated heart tissue showed a 2-fold increase in nitrite/nitrate content, while irradiated blood serum showed a 1.8-fold increase in nitrite/nitrate content compared to the control.
Sakata et al., 2015 | In vitro. HUVECs were irradiated with various doses of X-rays. eNOS, p-eNOS (Ser1177 & Thr495), iNOS, citrulline (produced by NOS with NO) and NOx levels were measured with western blots for proteins and various assay kits for molecules. ROS intensity was measured using fluorescence microscopy. | At maximum after 10 Gy, ROS increased 15.5-fold, eNOS expression did not significantly change, p-eNOS (Ser1177) increased 1.8-fold, p-eNOS (Thr495) decreased 0.3-fold, iNOS showed a non-significant 1.4-fold increase and citrulline increased 1.3-fold. NOx increased consistently from 1-20 Gy with significant fold changes at 10 and 20 Gy and a maximum 10-fold increase after 10 Gy.

Time scale:
Time Concordance
Reference | Experiment Description | Result
Cervelli et al., 2017 | In vitro. HUVECs were irradiated with 0.25 Gy X-rays. Levels of ROS as well as nitrite and nitrate (NO markers) were determined using a fluorescent probe and Griess assay, respectively. | The irradiated samples had a 2.8-fold increase in ROS (not significant) measured after 45 minutes and a 1.6-fold increase in nitrite/nitrate measured after 24 hours.
Hasan, Radwan & Galal, 2019 | In vivo. Rats were exposed to irradiation by 6 Gy 137Cs gamma rays and serum was collected. Oxidative damage biomarker MDA, ROS-clearing enzyme reduced GSH and FRAP were measured using various assays. | Irradiation with 6 Gy led to a 1.4-fold increase in MDA, a 0.5-fold decrease in GSH and a 0.4-fold decrease in FRAP all measured after 4 weeks. A 3.3-fold increase in iNOS levels was observed after 4 weeks as well.

Feedback loops:
Not Identified.

Taxonomic applicability:
The evidence for the taxonomic applicability to humans is low as evidence comes from in vitro human cell-derived models. Many studies use in vivo rat models, predominately males. Occasionally, animal age is not specified in studies; most studies indicate the animals are adult or adolescent. In addition, the relationship is also plausible in preadolescent animals.

References:
Abdel-Magied, N. and S. M. Shedid (2020), “Impact of zinc oxide nanoparticles on thioredoxin-interacting protein and asymmetric dimethylarginine as biochemical indicators of cardiovascular disorders in gamma-irradiated rats”, Environmental Toxicology, Vol. 35, Wiley, https://doi.org/10.1002/tox.22879
Cervelli, T. et al. (2017), “A new natural antioxidant mixture protects against oxidative and DNA damage in endothelial cell exposed to low-dose irradiation”, Oxidative Medicine and Cellular Longevity, Vol. 2017, Hindawi, London, https://doi.org/10.1155/2017/9085947.
Chen, K., R. N. Pittman and A. S. Popel (2008), “Nitric oxide in the vasculature: where does it come from and where does it go? A quantitative perspective”, Antioxidants & redox signaling, Vol. 10/7, Mary Ann Liebert, Inc., Larchmont, https://doi.org/10.1089/ars.2007.1959.
Förstermann, U. (2010), “Nitric oxide and oxidative stress in vascular disease”, Pflugers Archiv : European journal of physiology, Vol. 459/6, Springer, Berlin, https://doi.org/10.1007/s00424-010-0808-2.
Hasan, H. F., R. R. Radwan and S. M. Galal (2019), “Bradykinin‐potentiating factor isolated from Leiurus quinquestriatus scorpion venom alleviates cardiomyopathy in irradiated rats via remodelling of the RAAS pathway”, Clinical and Experimental Pharmacology and Physiology, Vol. 47/2, Wiley-Blackwell, Hoboken, https://doi.org/10.1111/1440-1681.13202.
Incalza, M. A. et al. (2018), “Oxidative stress and reactive oxygen species in endothelial dysfunction associated with cardiovascular and metabolic diseases”, Vascular pharmacology, Vol. 100, Elsevier, Amsterdam, https://doi.org/10.1016/j.vph.2017.05.005.
Kojsová, S. et al. (2006), “The effect of different antioxidants on nitric oxide production in hypertensive rats”, Physiological research, Vol. 55, Czech Academy of Sciences, Prague, https://doi.org/10.33549/physiolres.930000.55.S1.3.
Kozbenko, T., Adam, N., Lai, V., Sandhu, S., Kuan, J., Flores, D., Appleby, M., Parker, H., Hocking, R., Tsaioun, K., Yauk, C., Wilkins, R., & Chauhan, V. (2022). Deploying elements of scoping review methods for adverse outcome pathway development: a space travel case example. International Journal of Radiation Biology, 1–12. https://doi.org/10.1080/09553002.2022.2110306
Matsubara, K. et al. (2015), “Nitric oxide and reactive oxygen species in the pathogenesis of preeclampsia”, International journal of molecular sciences, Vol. 16/3, Multidisciplinary Digital Publishing Institute, Basel, https://doi.org/10.3390/ijms16034600
Mitchell, A. et al. (2019), “Cardiovascular effects of space radiation: implications for future human deep space exploration”, European Journal of Preventive Cardiology, Vol. 26/16, SAGE Publishing, Thousand Oaks, https://doi.org/10.1177/2047487319831497.
Nagane, M. et al. (2021), “DNA damage response in vascular endothelial senescence: Implication for radiation-induced cardiovascular diseases”, Journal of Radiation Research, Vol. 62/4, Oxford University Press, Oxford, https://doi.org/10.1093/JRR/RRAB032.
Sakata, K. et al. (2015). “Roles of ROS and PKC-βII in ionizing radiation-induced eNOS activation in human vascular endothelial cells”, Vascular Pharmacology, Vol. 70, Elsevier, Amsterdam, https://doi.org/10.1016/j.vph.2015.03.016
Soloviev, A. I. and I.V. Kizub (2019), “Mechanisms of vascular dysfunction evoked by ionizing radiation and possible targets for its pharmacological correction”, Biochemical pharmacology, Vol. 159, Elsevier, Amsterdam, https://doi.org/10.1016/j.bcp.2018.11.019.   
Soucy, K. G. et al. (2011), “HZE 56Fe-ion irradiation induces endothelial dysfunction in rat aorta: Role of xanthine oxidase”, Radiation Research, Vol. 176/4, Radiation Research Society, Bozeman, https://doi.org/10.1667/RR2598.1. 
Soucy, K. G. et al. (2010), “Dietary inhibition of xanthine oxidase attenuates radiation-induced endothelial dysfunction in rat aorta”, Journal of Applied Physiology, Vol. 108/5, American Physiological Society, Rockville, https://doi.org/10.1152/japplphysiol.00946.2009.
Wang, Y., M. Boerma and D. Zhou (2016), “Ionizing Radiation-Induced Endothelial Cell Senescence and Cardiovascular Diseases”, Radiation research, Vol. 186/2, Radiation Research Society, Bozeman, https://doi.org/10.1667/RR14445.1.  
Yan, T. et al. (2020), “Ionizing radiation induces BH4 deficiency by downregulating GTP-cyclohydrolase 1, a novel target for preventing and treating radiation enteritis”, Biochemical Pharmacology, Vol. 180, Elsevier, Amsterdam, https://doi.org/10.1016/j.bcp.2020.114102.
Zhang, R. et al. (2009), “Blockade of AT1 receptor partially restores vasoreactivity, NOS expression, and superoxide levels in cerebral and carotid arteries of hindlimb unweighting rats”, Journal of applied physiology, Vol. 106/1, American Physiological Society, Rockville, https://doi.org/10.1152/japplphysiol.01278.2007.